MNXR187766: reaction in the MetaNetX namespace

Reaction: diphosphate + AMP + Thiocarboxyadenylated-ThiS-Proteins + Acceptor + an unsulfurated [sulfur carrier] = a sulfurated [sulfur carrier] + a reduced two electron carrier + ATP + C-terminal Gly-Gly residue
Not balanced or not checked.

The same reaction in each source database:
- ModelSEED rxn48023: ATP + Donor-H2 + Sulfurated-Sulfur-Acceptors + Thi-S = PPi + AMP + Acceptor + Thiocarboxyadenylated-ThiS-Proteins + Unsulfurated-Sulfur-Acceptors
